*Transport, Peroxisomal in Trypanosoma cruzi Dm28c
Subsystem of iIS312_Epimastigote, a genome-scale metabolic model of Trypanosoma cruzi Dm28c. It holds 12 reactions.

1. Orn-L transport (ORNtg)
   L Ornithine C5H13N2O2 [peroxisome/glyoxysome] <-> L Ornithine C5H13N2O2 [cytosol]

2. Arginine transport (ARGtg)
   L-Arginine [cytosol] <-> L-Arginine [peroxisome/glyoxysome]

3. Glycerol phopshate free diffusion (GLY3Pt)
   Glycerol 3-phosphate [peroxisome/glyoxysome] <-> Glycerol 3-phosphate [cytosol]

4. Gthrd transport (Gthrdtg)
   Reduced glutathione [cytosol] <-> Reduced glutathione [peroxisome/glyoxysome]

5. Oxaloacetate transport, glycosomal (HMR_9680)
   Oxaloacetate [peroxisome/glyoxysome] <-> Oxaloacetate [cytosol]

6. L-asparagine transport glycosome (ASNtg)
   L-Asparagine [cytosol] <-> L-Asparagine [peroxisome/glyoxysome]

7. Gthox transport (GTHOXtg)
   Oxidized glutathione [cytosol] <-> Oxidized glutathione [peroxisome/glyoxysome]

8. L-ribulose transport glycosomal (RBLLtg)
   L-Ribulose [cytosol] <-> L-Ribulose [peroxisome/glyoxysome]

9. L-ribulose 5-phosphate transport glycosomal (RU5PLtg)
   L-Ribulose 5-phosphate [cytosol] <-> L-Ribulose 5-phosphate [peroxisome/glyoxysome]

10. Hydroxymethylglutaryl-CoA reversible peroxisomal transport (HMGCOAtx)
   Hydroxymethylglutaryl CoA [cytosol] <-> Hydroxymethylglutaryl CoA [peroxisome/glyoxysome]

11. UDPglucose glycosome transport (UDPGtg)
   UDPglucose [cytosol] <-> UDPglucose [peroxisome/glyoxysome]

12. UDPgalactose glycosome transport (UDPGALtg_1)
   UDPgalactose [cytosol] <-> UDPgalactose [peroxisome/glyoxysome]